Organism: Homo sapiens
Source: DIANA-TarBase

Experimentally supported targets (7):
TET2, HIPK1, IPO11, H6PD, ACBD5, DSE, CD83

microRNA: hsa-miR-1285-5p
